nog3 (ZFIN:ZDB-GENE-990714-8)
Organism: Danio rerio
Type: Gene Ontology causal activity model

Annotated activities:
- nog3 has no recorded molecular function [no data found: GO_REF:0000015]
- nog3 acts causally upstream of or within pronephros development [mutant phenotype: PMID 21596840]
- nog3 acts causally upstream of or within cloaca development [mutant phenotype: PMID 21596840]
- nog3 acts causally upstream of or within negative regulation of BMP signaling pathway [mutant phenotype: PMID 9882485]
- nog3 acts causally upstream of or within embryonic viscerocranium morphogenesis [mutant phenotype: PMID 23410941]
- nog3 acts causally upstream of or within dorsal/ventral pattern formation [mutant phenotype: PMID 9882485]
- nog3 acts causally upstream of or within determination of left/right symmetry [mutant phenotype: PMID 17395172]